# Thr_leader regulon

Organism: Actinobacillus pleuropneumoniae serovar 7 str. AP76
Source: RegPrecise 3
Regulator type: RNA regulatory element
Size: 2 genes in 1 operons
Method: comparative genomics reconstruction; positions are relative to the first gene's start codon

Regulated operons:
Operon thrA-thrB
  Element: TTTACAATGATTACC... at -163 (score 17.7)
  thrA (APP7_0252): Aspartokinase (EC 2.7.2.4) / Homoserine dehydrogenase (EC 1.1.1.3)
  thrB (APP7_0251): Homoserine kinase (EC 2.7.1.39)

Biological process: Threonine biosynthesis
Regulator family: RF00506
Regulog: Thr_leader - Pasteurellales
